Dichlorvos
Azumapecten farreri, Comparative Toxicogenomics Database, MeSH D004006

Dichlorvos affects the activity of protein:
- ACHE (PMID 22292052)
